Androstenols
Homo sapiens, Comparative Toxicogenomics Database, MeSH D000737

Androstenols results in increased activity of protein:
- ESR1 (PMID 19723634)

Androstenols results in decreased activity of protein:
- NR1I3 (PMID 17962186)

Interactions in context:
- 1,4-bis(2-(3,5-dichloropyridyloxy))benzene inhibits the reaction [Androstenols inhibits the reaction [NR1I3 protein results in increased expression of CYP2B6 mRNA]] (PMID 10037683)
- Androstenols inhibits the reaction [NR1I3 protein results in increased expression of CYP2B6 mRNA] (PMID 10037683)
- Chlorpromazine inhibits the reaction [Androstenols inhibits the reaction [NR1I3 protein results in increased expression of CYP2B6 mRNA]] (PMID 10037683)
- Methoxychlor inhibits the reaction [Androstenols inhibits the reaction [NR1I3 protein results in increased expression of CYP2B6 mRNA]] (PMID 10037683)
- o,p'-DDT inhibits the reaction [Androstenols inhibits the reaction [NR1I3 protein results in increased expression of CYP2B6 mRNA]] (PMID 10037683)
- Phenobarbital inhibits the reaction [Androstenols inhibits the reaction [NR1I3 protein results in increased expression of CYP2B6 mRNA]] (PMID 10037683)
- Fulvestrant inhibits the reaction [Androstenols results in increased activity of ESR1 protein] (PMID 19723634)
- Androstenols promotes the reaction [NCOR2 protein binds to NR1I3 protein] (PMID 28289823)
- Androstenols binds to and affects the activity of NR1I3 protein (PMID 20686338)
- Androstenols binds to and results in decreased activity of NR1I3 protein mutant form (PMID 20686338)
- Androstenols inhibits the reaction [1,4-bis(2-(3,5-dichloropyridyloxy))benzene results in increased activity of NR1I3 protein] (PMID 17962186)
- NR1I3 protein promotes the reaction [Androstenols results in increased abundance of Lipids] (PMID 20079722)
